Immune response of the tracheal mucosa to M
Immune Evasion of Mycoplasma gallisepticum: An Overview. Yang Liu, et al. Int J Mol Sci. 2024 Mar;25(5). PMC10932453, F3

The immune response of the tracheal mucosa to M. gallisepticum infection in the respiratory tract. The red arrows indicate the modulation of early-stage immune mechanisms initiated upon infection, highlighting the induction of inflammation and recruitment of immune cells to the site of infection. M. gallisepticum attaches and colonizes the airway epithelium and is recognized by epithelial TLRs, initiating a TLR-mediated signaling pathway that regulates the expression of pro-inflammatory factors, including IL-1, CXCL13, CXCL14, RANTES, and MIP-1β, followed by the recruitment of macrophages and inflammatory cells to the local tissue. These recruited immune cells release inflammatory mediators to enhance host response and the secreted chemokines recruit naive B and T lymphocytes to the local tissue, where they are activated for subsequent adaptive immune responses. Conversely, the blue arrows illustrate the late stage of infection when M. gallisepticum acts to suppress inflammatory mediators and modulate the immune response, potentially suppressing inflammatory mediators such as IL-6 and TNF-α, influencing Th1 immune responses through the modulation of JAK/STAT4 pathway and cytokines correlated with cell-mediated immunity, such as IL-2 and IL-4, which prevents the host immune system from clearing the pathogen prematurely

Text mining of the figure suggests these Homo sapiens genes: APC, TLR4, STAT4, CCL13, IFNG
